TCA Cycle Replenishing Pathways in Photosynthetic Purple Non-Sulfur Bacteria Growing with Acetate
TCA Cycle Replenishing Pathways in Photosynthetic Purple Non-Sulfur Bacteria Growing with Acetate. Ekaterina Petushkova, et al. Life (Basel). 2021 Jul;11(7):711. PMC8307300, F2

TCA cycle (reaction 1–13) and glyoxylate shunt (reactions 14, 15). The scheme was constructed on the basis of KEGG Pathway database. 1—citrate synthase; 2 and 3—aconitate hydratase; 4 and 5—isocitrate dehydrogenase; 4a—isocitrate dehydrogenase (NAD+) or isocitrate—homoisocitrate dehydrogenase; 6 and 7—oxoglutarate dehydrogenase (succinyl-transferring); 8—dihydrolipoyllysine-residue succinyltransferase; 9—dihydrolipoyl dehydrogenase; 6a—2-oxoacid oxidoreductase (ferredoxin); 6b—2-oxoglutarate synthase; 10—succinyl-CoA synthetase (ADP-forming) or succinyl-CoA synthetase (GDP-forming) or succinyl-CoA:acetate CoA-transferase; 11—fumarate reductase (quinol) or succinate dehydrogenase; 12—fumarate hydratase; 13—malate dehydrogenase; 13a—malate dehydrogenase (quinone); 14—isocitrate lyase; 15—malate synthase.
